Relations of Homo sapiens OR8G5 in Comparative Toxicogenomics Database, through Pathway Commons
Pathway Commons computed the links between genes from records about chemicals. Many just mean that two genes share a chemical or a treatment in the cited papers.

OR8G5 is affected by CGP 52608 [PMID 28238834]; S-(1,2-dichlorovinyl)-L-cysteine [PMID 35811015]; aflatoxin B1 [PMID 27153756]; lipopolysaccharide [PMID 35811015]; valproic acid [PMID 29154799].
OR8G5 is in a complex with RORA.